Pathway: L-leucine biosynthesis
Organism: Glaesserella parasuis serovar 5 (strain SH0165) (Haemophilus parasuis)

Class: Amino-acid biosynthesis

Sub-pathway: L-leucine from 3-methyl-2-oxobutanoate
Step 2 of 4: 3-isopropylmalate dehydratase large subunit, gene leuC (HAPS_0336), UniProt B8F3W8, EC 4.2.1.33
  (2R,3S)-3-isopropylmalate = (2S)-2-isopropylmalate [RHEA:32287]
  Cofactors: [4Fe-4S] cluster
  Function: Catalyzes the isomerization between 2-isopropylmalate and 3-isopropylmalate, via the formation of 2-isopropylmaleate.
  Evidence for the pathway: by sequence model
Step 2 of 4: 3-isopropylmalate dehydratase small subunit, gene leuD (HAPS_0335), UniProt B8F3W7, EC 4.2.1.33
  (2R,3S)-3-isopropylmalate = (2S)-2-isopropylmalate [RHEA:32287]
  Function: Catalyzes the isomerization between 2-isopropylmalate and 3-isopropylmalate, via the formation of 2-isopropylmaleate.
  Evidence for the pathway: by sequence model
